Pathway figure: Cell metabolism
Paper: Immunometabolism: A new target for improving cancer immunotherapy. Chunqing Guo, et al. Adv Cancer Res. ;143:195-253. PMC6822174, Fig. 1
Text mining of the figure suggests these Homo sapiens genes: FASN, ACY1, ACLY, FH, GLS

Caption: Overview of cell metabolism. The metabolism of glucose, fatty acids, and glutamine generates intermediates to support cell survival and proliferation. Glycolysis and FAO provide acetyl-CoA for oxidation through TCA cycle. The pentose phosphate pathway branching off glycolysis generates NADPH and ribose-5-phosphate for nucleotide synthesis. Cytosolic aspartate and acetyl-CoA generated by TCA cycle metabolites oxaloacetate and citrate are used for nucleotide and FAS, respectively. The intermediate malonyl CoA from the FAS pathway blocks CPT1, the rate-setting enzyme of FAO. CPT1, carnitine palmitoyltransferase I; ETC, electron transport chain; FAO, fatty acid oxidation; FAS, fatty acid synthesis; FASN, fatty acid synthase; FH, fumarate hydratase; GLUD, glutamate dehydrogenase; GLS, glutaminase; mIDH1/2, mutant isocitrate dehydrogenases 1 and 2; LDH, lactate dehydrogenase; SDH, succinate dehydrogenase; TCA, tricarboxylic acid.
